A KEGG ortholog group

Functional classification:
KEGG Orthology (KO) > Not Included in Pathway or Brite > Unclassified: signaling and cellular processes > Signaling proteins

The ortholog described above: carcinoembryonic antigen-related cell adhesion molecule 19
KEGG ortholog K16825
Symbol: CEACAM19, CEAL1

Genes in model organisms:
Homo sapiens (human): CEACAM19
Mus musculus (house mouse): Ceacam19
Rattus norvegicus (rat): Ceacam19

References:
Scorilas A et al. Molecular characterization of a new gene, CEAL1, encoding for a carcinoembryonic antigen-like protein with a highly conserved domain of eukaryotic translation initiation factors. Gene 310:79-89 (2003) PMID:12801635
